Operon: flgB to swrB operon
Species: Bacillus subtilis 168
Database: SubtiWiki

Genes in order:
1. flgB (BSU_16180): flagellar basal-body rod protein
2. flgC (BSU_16190): flagellar basal-body rod protein
3. fliE (BSU_16200): flagellar hook-basal body protein
4. fliF (BSU_16210): flagellar basal-body M-ring protein
5. fliG (BSU_16220): flagellar C ring protein
6. fliH (BSU_16230): flagellar assembly protein
7. fliI (BSU_16240): flagellar-specific ATPase
8. fliJ (BSU_16250): flagellar protein required for formation of basal body
9. ylxF (BSU_16260): unknown
10. fliK (BSU_16270): flagellar hook-length control
11. flgD (BSU_16280): flagellar hook cap
12. flgE (BSU_16290): flagellar hook protein
13. swrD (BSU_16299): swarming protein
14. fliL (BSU_16300): flagellar protein required for flagellar formation, membrane protein
15. fliM (BSU_16310): flagellar C ring protein
16. fliY (BSU_16320): flagellar C ring protein
17. cheY (BSU_16330): two-component response regulator
18. fliZ
19. fliP (BSU_16350): part of the type III CORE export apparatus
20. fliQ (BSU_16360): part of the type III CORE export apparatus
21. fliR (BSU_16370): part of the type III CORE export apparatus
22. flhB (BSU_16380): part of the type III CORE export apparatus
23. flhA (BSU_16390): part of the type III CORE export apparatus
24. flhF (BSU_16400): signal recognition particle-like GTPase
25. flhG (BSU_16410): GTPase activating protein
26. cheB (BSU_16420): MCP-glutamate methylesterase / two-component response regulator-like
27. cheA (BSU_16430): two-component sensor kinase
28. cheW (BSU_16440): CheA modulator
29. cheC (BSU_16450): CheY-P phosphatase
30. cheD (BSU_16460): protein deaminase, CheC activity modulator
31. sigD (BSU_16470): RNA polymerase sigma factor SigD
32. swrB (BSU_16480): unknown

Repressed by: codY, degU, spo0A
Sigma factor: sigA, sigD
Transcription elongation: sinR
Activated by: swrA
